Target: NCKAP1L
Organism: Homo sapiens
Identifier: P55160
Protein name: Nck-associated protein 1-like

Regulation collected from pathway and interaction resources:
- Signalling regulators without a cited paper, each activates NCKAP1L: BMP2, FANCA, HOXB4, IL1A, IL3, MYC, NOL3, RUNX1, RUNX1T1, SPI1, SPN, STAT5A, TAL1, THPO [Wang]
- Signalling regulators without a cited paper, each inhibits NCKAP1L: HUNK, ITGA4, RAC1, RAC2, RAC3, TP53 [Wang]
- Binding partners, no direction known: GAS7 [DOMINO, SPIKE; PMID 16055720]

Intercellular roles and location: intracellular, plasma membrane, transmembrane, transmembrane predicted